Organism: Homo sapiens

Subunits:
Actin, cytoplasmic 2 (ACTG1, UniProt P63261). Actins are highly conserved proteins that are involved in various types of cell motility and are ubiquitously expressed in all eukaryotic cells.
Clathrin heavy chain 1 (CLTC, UniProt Q00610). Clathrin is the major protein of the polyhedral coat of coated pits and vesicles. Two different adapter protein complexes link the clathrin lattice either to the plasma membrane or to the trans-Golgi network
Heat shock cognate 71 kDa protein (HSPA8, UniProt P11142). Acts as a repressor of transcriptional activation. Inhibits the transcriptional coactivator activity of CITED1 on Smad-mediated transcription. Chaperone. Component of the PRP19-CDC5L complex that forms an integral part of the spliceosome and is required for activating pre-mRNA splicing. May have a scaffolding role in the spliceosome assembly as it contacts all other components of the core complex. Binds bacterial lipopolysaccharide (LPS) et mediates LPS-induced inflammatory response, including TNF secretion by monocytes. Participates in the ER-associated degradation (ERAD) quality control pathway in conjunction with J domain-containing co-chaperones and the E3 ligase CHIP.
Profilin-1 (PFN1, UniProt P07737). Binds to actin and affects the structure of the cytoskeleton. At high concentrations, profilin prevents the polymerization of actin, whereas it enhances it at low concentrations. By binding to PIP2, it inhibits the formation of IP3 and DG. Inhibits androgen receptor (AR) and HTT aggregation and binding of G-actin is essential for its inhibition of AR.
Tubulin beta-2B chain (TUBB2B, UniProt Q9BVA1). Tubulin is the major constituent of microtubules. It binds two moles of GTP, one at an exchangeable site on the beta chain and one at a non-exchangeable site on the alpha-chain. TUBB2B is implicated in neuronal migration
Transitional endoplasmic reticulum ATPase (VCP, UniProt P55072), EC 3.6.4.6. Necessary for the fragmentation of Golgi stacks during mitosis and for their reassembly after mitosis. Involved in the formation of the transitional endoplasmic reticulum (tER). The transfer of membranes from the endoplasmic reticulum to the Golgi apparatus occurs via 50-70 nm transition vesicles which derive from part-rough, part-smooth transitional elements of the endoplasmic reticulum (tER). Vesicle budding from the tER is an ATP-dependent process. The ternary complex containing UFD1L, VCP and NPLOC4 binds ubiquitinated proteins and is necessary for the export of misfolded proteins from the ER to the cytoplasm, where they are degraded by the proteasome. The NPLOC4-UFD1L-VCP complex regulates spindle disassembly at the end of mitosis and is necessary for the formation of a closed nuclear envelope. Regulates E3 ubiquitin-protein ligase activity of RNF19A (By similarity). Component of the VCP/p97-AMFR/gp78 complex that participates in the final step of the sterol-mediated ubiquitination and endoplasmic reticulum-associated degradation (ERAD) of HMGCR. Also involved in DNA damage response: recruited to double-strand breaks (DSBs) sites in a RNF8- and RNF168-dependent manner and promotes the recruitment of TP53BP1 at DNA damage sites. Recruited to stalled replication forks by SPRTN: may act by mediating extraction of DNA polymerase eta (POLH) to prevent excessive translesion DNA synthesis and limit the incidence of mutations induced by DNA damage.

Enzyme or complex: Profilin 1 complex